A KEGG ortholog group

## Pathways
Parathyroid hormone synthesis, secretion and action (map04928)
Human cytomegalovirus infection (map05163)

## Functional classification
KEGG Orthology (KO) > Brite Hierarchies > Protein families: genetic information processing > Membrane trafficking
Membrane trafficking > Others > Rho GTPase associated proteins > Rho guanine nucleotide exchange factors (GEFs)

The ortholog described above: A-kinase anchor protein 13
KEGG ortholog K16529
Symbol: ARHGEF13

## Genes in model organisms
Homo sapiens (human): AKAP13
Mus musculus (house mouse): Akap13
Rattus norvegicus (rat): Akap13
Danio rerio (zebrafish): akap13a, akap13b

## Cross-references
GO: 0005089

## References
Diviani D et al. AKAP-Lbc anchors protein kinase A and nucleates Galpha 12-selective Rho-mediated stress fiber formation. J Biol Chem 276:44247-57 (2001) doi:10.1074/jbc.M106629200
Klussmann E et al. Ht31: the first protein kinase A anchoring protein to integrate protein kinase A and Rho signaling. FEBS Lett 507:264-8 (2001) doi:10.1016/S0014-5793(01)02995-7
